# deoxyadenosine aminohydrolase
KEGG reaction R02556

[Equation]
Deoxyadenosine + H2O <=> Deoxyinosine + Ammonia

[Compounds]
* H2O (C00001, H2O)
* Ammonia (C00014, NH3)
* Deoxyadenosine (C00559, C10H13N5O3)
* Deoxyinosine (C05512, C10H12N4O4)

[Substrate-product pairs]
* Deoxyadenosine / Deoxyinosine (RC00477)

[Pathways]
* Purine metabolism (map00230)
* Metabolic pathways (map01100)
* Nucleotide metabolism (map01232)

[Enzymes]
* adenosine deaminase (EC 3.5.4.4)

[Orthologs]
* adenosine deaminase (add, ADA, K01488): human ADA; E. coli add
* adenosine deaminase CECR1 (CECR1, ADA2, K19572): human ADA2

[Cross-references]
* RHEA: 28193
